Category: NMU
Organism: Homo sapiens
Source: CellChatDB complex, pathway

Members (4):
NMS, NMU, NMUR1, NMUR2